MNXR121362: reaction in the MetaNetX namespace

Reaction: CDP-choline (MNXM1103046) + (Chol-P-GalNAc)-GalNAc-(Rib-ol)-P-Glc-AATGal-PP-undecaprenol (MNXM163976) = CMP (MNXM1103302) + (Chol-P-GalNAc)-(Chol-P-GalNAc)-(Rib-ol)-P-Glc-AATGal-PP-undecaprenol (MNXM163975) + H(+) (MNXM1)
Mass and charge balanced.
EC numbers: 2.7.8

The same reaction in each source database:
- MetaCyc RXN-18047: CDP-choline + (Chol-P-GalNAc)-GalNAc-(Rib-ol)-P-Glc-AATGal-PP-undecaprenol => (Chol-P-GalNAc)-(Chol-P-GalNAc)-(Rib-ol)-P-Glc-AATGal-PP-undecaprenol + CMP + H+
- ModelSEED rxn42945: CDPcholine + (Chol-P-GalNAc)-GalNAc-(Rib-ol)-P-Glc-AATGal-PP-undecaprenol = CMP + H+ + (Chol-P-GalNAc)-(Chol-P-GalNAc)-(Rib-ol)-P-Glc-AATGal-PP-undecaprenol
